# TSKU
Organism: Homo sapiens
Protein name: Tsukushi

Receptors in cell-cell communication lists:
- FZD3 (Frizzled-3): listed by ConnectomeDB2025; inferred from the human pair; PMID 33790026
- FZD4 (Frizzled-4): listed by ConnectomeDB2025; inferred from the human pair; PMID 21856951